Relations of Homo sapiens LINC00943 in Comparative Toxicogenomics Database, through Pathway Commons
Gene-to-gene relations here were derived automatically, often by joining two papers through a shared chemical. They need not mean that one gene acts on the other.

LINC00943 changes the state of NFKBIA [PMID 34427876]; RELA [PMID 34427876].
LINC00943 controls expression of IL6 [PMID 34427876]; KPNA4 [PMID 34427876]; TNF [PMID 34427876].
LINC00943 is affected by N-methyl-4-phenylpyridinium [PMID 34427876]; berberine [PMID 34427876].